MNXR163346: 2-Methylpropanoyl Coenzyme A:Oxygen 2, 3-Oxidoreductase Valine, Leucine And Isoleucine Degradation

Reaction: 2-methylpropanoyl-CoA (MNXM1104531) + ubiquinone-10 (MNXM1364539) = 2-methylpropenoyl-CoA (MNXM1104781) + ubiquinol-10 (MNXM1108515)
Mass and charge balanced.
Compounds:
- 2-methylpropanoyl-CoA (MNXM1104531; chebi:57338), C25H38N7O17P3S, charge -4, SMILES CC(C)C(=O)SCCNC(=O)CCNC(=O)[C@H](O)C(C)(C)COP(=O)([O-])OP(=O)([O-])OC[C@H]1O[C@@H](N2C=NC3=C2N=CN=C3N)[C@H](O)[C@@H]1OP(=O)([O-])[O-]
- ubiquinone-10 (MNXM1364539; chebi:46245), C59H90O4, charge 0, SMILES COC1=C(OC)C(=O)C(C/C=C(\C)CC/C=C(\C)CC/C=C(\C)CC/C=C(\C)CC/C=C(\C)CC/C=C(\C)CC/C=C(\C)CC/C=C(\C)CC/C=C(\C)CCC=C(C)C)=C(C)C1=O
- 2-methylpropenoyl-CoA (MNXM1104781; chebi:62500), C25H36N7O17P3S, charge -4, SMILES C=C(C)C(=O)SCCNC(=O)CCNC(=O)[C@H](O)C(C)(C)COP(=O)([O-])OP(=O)([O-])OC[C@H]1O[C@@H](N2C=NC3=C2N=CN=C3N)[C@H](O)[C@@H]1OP(=O)([O-])[O-]
- ubiquinol-10 (MNXM1108515; chebi:64183), C59H92O4, charge 0, SMILES COC1=C(O)C(C)=C(C/C=C(\C)CC/C=C(\C)CC/C=C(\C)CC/C=C(\C)CC/C=C(\C)CC/C=C(\C)CC/C=C(\C)CC/C=C(\C)CC/C=C(\C)CCC=C(C)C)C(O)=C1OC

The same reaction in each source database:
- BiGG r0560 (2-Methylpropanoyl Coenzyme A:Oxygen 2, 3-Oxidoreductase Valine, Leucine And Isoleucine Degradation): 2-Methylprop-2-enoyl-CoA + Ubiquinol-10 = Isobutyryl-CoA + Ubiquinone-10
- VMH r0560: isobutyryl-CoA(4-) + ubiquinone-10 => 2-Methylprop-2-enoyl-CoA + Ubiquinol-10
